Glycine dehydrogenase [decarboxylating], mitochondrial (gene GLDC, UniProt P23378, HMDBP00795, locus 9p22); also called Glycine cleavage system P protein, Glycine decarboxylase

Organism: Homo sapiens
Type: enzyme
EC: 1.4.4.2
Location: Mitochondrion
General function: Involved in lyase activity
Specific function: The glycine cleavage system catalyzes the degradation of glycine. The P protein binds the alpha-amino group of glycine through its pyridoxal phosphate cofactor; CO(2) is released and the remaining methylamine moiety is then transferred to the lipoamide cofactor of the H protein.
Domains: Beta_elim_lyase (PF01212), GDC-P (PF02347)

Reactions:
Glycine + H-protein-lipoyllysine = H-protein-S-aminomethyldihydrolipoyllysine + CO(2) (experimental data)
Glycine + Lipoylprotein = S-Aminomethyldihydrolipoylprotein + Carbon dioxide (experimental data; R03425)

Associated metabolites:
Pyridoxal 5'-phosphate; Methylamine; Glycine (PMID 17158739, 17361008, 17496108); Pyridoxal; Lipoamide; S-aminomethyldihydrolipoamide; Carbon dioxide

Pathways:
3-Phosphoglycerate dehydrogenase deficiency (SMP00721); Dihydropyrimidine Dehydrogenase Deficiency (DHPD) (SMP00179); Dimethylglycine Dehydrogenase Deficiency (SMP00484); Dimethylglycine Dehydrogenase Deficiency (SMP00242); Glycine, serine and threonine metabolism (map00260); Glycine, serine and threonine metabolism (map00260); Hyperglycinemia, non-ketotic (SMP00485); Nitrogen metabolism (map00910); Non Ketotic Hyperglycinemia (SMP00223); Sarcosinemia (SMP00244)

Gene Ontology:
Biological process: glycine catabolic process
Cellular component: mitochondrion
Function: catalytic activity; glycine dehydrogenase (decarboxylating) activity; oxidoreductase activity, acting on the ch-nh2 group of donors, disulfide as acceptor; oxidoreductase activity, acting on the ch-nh2 group of donors; oxidoreductase activity; lyase activity; pyridoxal phosphate binding; binding; cofactor binding
Molecular function: lyase activity; glycine dehydrogenase (decarboxylating) activity; pyridoxal phosphate binding; electron carrier activity
Process: glycine metabolic process; serine family amino acid metabolic process; metabolic process; cellular amino acid metabolic process; cellular amino acid and derivative metabolic process; oxidation reduction; cellular metabolic process

References:
PMID 14702039, PMID 15489334, PMID 18088087, PMID 15164053, PMID 11286506, PMID 1996985, PMID 1993704, PMID 1634607, PMID 11592811